# Practolol Mechanism of Action Action Pathway (PW126021)

Organism: Homo sapiens
Category: Drug Action

## Summary
Practolol is a cardioselective beta 1 blocker. It can be administered orally, where it passes through hepatic portal circulation, and enters the bloodstream and travels to act on cardiomyocytes. In bronchial and vascular smooth muscle, practolol can compete with epinephrine for beta-2 adrenergic receptors. By competing with catecholamines for adrenergic receptors, it inhibits sympathetic stimulation of the heart. The reduction of neurotransmitters binding to beta receptor proteins in the heart inhibits adenylate cyclase type 1. Because adenylate cyclase type 1 typically activates cAMP synthesis, which in turn activates PKA production, which then activates SRC and nitric oxide synthase, its inhibition causes the inhibition of cAMP, PKA, SRC and nitric oxide synthase signaling. Following this chain of reactions, we see that the inhibition of nitric oxide synthase reduces nitric oxide production outside the cell which results in vasoconstriction. On a different end of this reaction chain, the inhibition of SRC in essence causes the activation of Caspase 3 and Caspase 9. This Caspase cascade leads to cell apoptosis. The net result of all these reactions is a decreased sympathetic effect on cardiac cells, causing the heart rate to slow and arterial blood pressure to lower; thus, practolol administration and binding reduces resting heart rate, cardiac output, afterload, blood pressure and orthostatic hypotension. By prolonging diastolic time, it can prevent re-infarction. One potentially less than desirable effect of non-selective beta blockers like practolol is the bronchoconstrictive effect exerted by antagonizing beta-2 adrenergic receptors in the lungs. Clinically, it is used to increase atrioventricular block to treat supraventricular dysrhythmias. Practolol also reduce sympathetic activity and is used to treat hypertension, angina, migraine headaches, and hypertrophic subaortic stenosis.

## Proteins
Tropomyosin alpha-1 chain (TPM1, P09493); Tropomyosin beta chain (TPM2, P07951); Beta-1 adrenergic receptor (ADRB1, P08588); Ryanodine receptor 2 (RYR2, Q92736); cAMP-dependent protein kinase type I-alpha regulatory subunit (PRKAR1A, P10644); Sodium/calcium exchanger 1 (SLC8A1, P32418); Sarcoplasmic/endoplasmic reticulum calcium ATPase 2 (ATP2A2, P16615); cAMP-dependent protein kinase catalytic subunit alpha (PRKACA, P17612)

## Compounds and other labels in the diagram
Activation; Adenosine diphosphate; Adenosine triphosphate; Calcium; Epinephrine; Phosphate; Practolol; Propranolol; Sodium; Troponin; Water

## References
PMID 719228, PMID 130058, PMID 779587